Text mining of the figure suggests these Homo sapiens genes: AKT1, AKT2, AKT3, PIK3CA, PIK3CB, PIK3CD, PIK3CG, PIK3R3, PIK3R4, PIK3R5, PIK3R6, PIK3R1, PIK3R2, PDGFRB, PDGFRA, DDC, PDGFB, FUT1

Caption: Hypothetical mechanism of action of YCZFD while protecting against hepatic fibrosis induced by DDC via the PDGFRβ/PI3K/AKT signaling pathway. YCZFD downregulated the DDC-induced increase in PDGFRβ expression. Consequently, the downregulation of PDGFRβ inhibited the PI3K-AKT signaling pathway, effectively preventing HSC cell proliferation and collagen production
Paper: Quantitative proteomics reveals the protective effects of Yinchenzhufu decoction against cholestatic liver fibrosis in mice by inhibiting the PDGFRβ/PI3K/AKT pathway. Qian Meng, et al. Front Pharmacol. 2024;15(NA). PMC10926276, F8
Pathway figure: Hypothetical mechanism of action of YCZFD while protecting against hepatic fibrosis induced by DDC via the PDGFRB/PI3K/AKT signaling pathway
